MNXR114678: (2E,6E)-farnesol:oxygen oxidoreductase

Reaction: (2E,6E)-farnesal + H2O2 = (2E,6E)-farnesol + O2
Mass and charge balanced.
EC numbers: 1.1.3.-

The same reaction in each source database:
- KEGG R11381 ((2E,6E)-farnesol:oxygen oxidoreductase): (2E,6E)-Farnesol + Oxygen <=> 2-trans,6-trans-Farnesal + Hydrogen peroxide
